endogalactosaminidase
EC 3.2.1.109
Class: Hydrolases > Glycosylases > Glycosidases, i.e. enzymes that hydrolyse O- and S-glycosyl compounds
Systematic name: galactosaminoglycan glycanohydrolase

Reaction:
  Endohydrolysis of (1->4)-alpha-D-galactosaminidic linkages in poly(D-galactosamine)

History:
  EC 3.2.1.109 created 1984

References:
  Reissig JL et al. An endogalactosaminidase from Streptomyces griseus. Can J Biochem 53:1237-49 (1975) PMID:3271
  Tamura J et al. Purification and some properties of the endo alpha-1,4-polygalactosaminidase from Pseudomonas sp. Agric Biol Chem 52:2475-2484 (1988)
